H2BC12 (Homo sapiens): relations recorded in Comparative Toxicogenomics Database
Gene-to-gene relations here were derived automatically, often by joining two papers through a shared chemical. They need not mean that one gene acts on the other.

H2BC12 has its expression controlled by NOG [PMID 27188386].
H2BC12 is affected by (-)-demecolcine [PMID 23649840]; 17beta-estradiol [PMID 22574217]; 5-fluorouracil [PMID 15352031, 16101138]; CGP 52608 [PMID 28238834]; Copper [PMID 24690739]; Delta(9)-tetrahydrocannabinol [PMID 15454482]; Lactic Acid [PMID 30851411]; Licochalcone B [PMID 33647349]; N(alpha)-methyl-L-tryptophan [PMID 31054353]; N,N,N',N'-tetrakis(2-pyridylmethyl)ethylenediamine [PMID 19013360]; N-methyl-4-phenylpyridinium [PMID 24806433, 24810058]; Vincristine [PMID 23649840]; acrylamide [PMID 32763439]; aflatoxin B1 [PMID 27153756]; all-trans-retinoic acid [PMID 7501971, 17185360, 17428788, 17761849, 17851529, 21934132 and 4 more]; aminoglutethimide [PMID 26102013]; aristolochic acid A [PMID 33212167]; belinostat [PMID 26272509, 27188386]; benzene [PMID 19162166]; benzo[a]pyrene [PMID 20106945, 22228805, 22610609, 27901495, 33044785]; benzo[a]pyrene diol epoxide I [PMID 20382639]; berberine [PMID 27311644]; birabresib [PMID 27388964]; bisphenol A [PMID 31601247]; bleomycin A5 [PMID 21040473].
H2BC12 is affected by cadmium atom [PMID 24376830]; chloropicrin [PMID 26352163]; cisplatin [PMID 27594783]; cobalt dichloride [PMID 19320972]; copper(II) sulfate [PMID 19549813]; coumestrol [PMID 19167446]; cyclosporin A [PMID 20106945, 27989131]; deguelin [PMID 33512557]; dioxygen [PMID 26516004]; disulfiram [PMID 24690739]; dorsomorphin [PMID 27188386]; doxorubicin [PMID 29385562, 29803840]; entinostat [PMID 26272509, 27188386]; ethanol [PMID 23378141]; folic acid [PMID 23378141]; formaldehyde [PMID 23649840]; hydrogen peroxide [PMID 21179406]; isotretinoin [PMID 20436886]; methyl methanesulfonate [PMID 23649840]; panobinostat [PMID 26272509, 27188386]; paracetamol [PMID 21420995]; potassium chromate [PMID 22714537]; pyrimidifen [PMID 33512557]; silicon dioxide [PMID 23806026]; sodium arsenite [PMID 22714537, 28595984, 34032870].
H2BC12 is affected by temozolomide [PMID 31758290]; tert-butyl hydroperoxide [PMID 15336504]; trichostatin A [PMID 24935251, 26272509, 27188386]; troglitazone [PMID 19140230]; tungsten molecular entity [PMID 28666766]; urethane [PMID 28818685]; valproic acid [PMID 23179753, 24383497, 24935251, 25979313, 26272509, 27188386 and 2 more]; zinc sulfate [PMID 19013360]; zoledronic acid [PMID 24714768].
H2BC12 is in a complex with RORA.